# delta-Tocopherol
KEGG compound C14151

Properties:
* Formula: C27H46O2
* Exact mass: 402.3498
* Mol weight: 402.65

Reactions:
* 2-Methyl-6-phytylquinol <=> delta-Tocopherol (R07503, EC 5.5.1.24)
* delta-Tocopherol + S-Adenosyl-L-methionine <=> beta-Tocopherol + S-Adenosyl-L-homocysteine (R07504, EC 2.1.1.95)

Pathways:
* Ubiquinone and other terpenoid-quinone biosynthesis (map00130)
* Metabolic pathways (map01100)
* Biosynthesis of secondary metabolites (map01110)
* Biosynthesis of cofactors (map01240)

Modules:
* Tocopherol/tocotorienol biosynthesis, homogentisate + phytyl/geranylgeranyl-PP => tocopherol/tocotorienol (M00112)

Classification:
* Lipids > PR  Prenol lipids > PR02 Quinones and hydroquinones > PR0202 Vitamin E

Cross-references:
* CAS: 119-13-1
* PubChem: 7846963
* ChEBI: 47772
* LIPIDMAPS: LMPR02020066
* KNApSAcK: C00007363
* J-GLOBAL: J5.309K
